Pathway figure: MicroRNAs involved in the regulation of NOD2 signaling pathway in intestinal epithelium
Paper: MicroRNAs as Key Modulators of Intestinal Barrier Function: Pattern Recognition Receptors, Epithelial Junctional Complexes, and Therapeutic Approaches. Rezzan Sevim, et al. Dig Dis Sci. 2025 Jun 21;70(10). PMC12531326, F5

Caption: MicroRNAs involved in the regulation of NOD2 signaling pathway in intestinal epithelium. NOD2: Nucleotide-binding oligomerization domain-containing protein 2, RIP2: Receptor-interacting serine/threonine-protein kinase-2, TAK1: Transforming growth factor beta-activated kinase-1, TAB: TAK1 binding protein, MAPK: Mitogen-activated protein kinase, IKKβ: IκB kinase beta, JNK: c:Jun N-terminal kinase, P38: p38 mitogen-activated protein kinase, AP-1: Activator protein-1, NF-κB: Nuclear factor kappa-light-chain enhancer of activated B cells. Several microRNAs (miRNAs) regulate NOD2 expression and its associated inflammatory pathways in intestinal epithelial cells, influencing the pathogenesis of Inflammatory Bowel Disease (IBD). MiR-122 suppresses NOD2 expression, inhibiting both LPS-induced expression and NF-κB activation, thereby reducing pro-inflammatory cytokine production. MiR-495, miR-512, and miR-671 also target NOD2, disrupting intestinal defense mechanisms against microbes and promoting excessive inflammation. MiR-146a-5p and miR-192 further regulate NOD2 expression, modulating inflammatory responses and contributing to IBD development. Additionally, miR-320 has been shown to inhibit NOD2 expression, suggesting potential therapeutic applications for Crohn’s disease. These miRNAs highlight key regulatory roles in intestinal inflammation and immune response
